Reaction: 2 CTP (MNXM1103718) + ATP (MNXM3) + tRNA precursor (MNXM5965) = 3 diphosphate (MNXM11) + a tRNA containing a 3' CCA end (MNXM22244)
Not balanced or not checked.
Compounds:
- CTP (MNXM1103718; chebi:37563), C9H12N3O14P3, charge -4, SMILES NC1=NC(=O)N([C@@H]2O[C@H](COP(=O)([O-])OP(=O)([O-])OP(=O)([O-])[O-])[C@@H](O)[C@H]2O)C=C1
- ATP (MNXM3; chebi:30616), C10H12N5O13P3, charge -4, SMILES NC1=NC=NC2=C1N=CN2[C@@H]1O[C@H](COP(=O)([O-])OP(=O)([O-])OP(=O)([O-])[O-])[C@@H](O)[C@H]1O
- tRNA precursor (MNXM5965; chebi:10668), C15H25O16P2*3, charge 0, SMILES [*][C@@H]1O[C@H](COP(=O)(O)O[C@H]2[C@@H](O)[C@H]([*])O[C@@H]2COP(=O)(O)O[C@H]2[C@@H](O)[C@H]([*])O[C@@H]2CO)[C@@H](O)[C@H]1O
- diphosphate (MNXM11; chebi:33019), HO7P2, charge -3, SMILES [H]OP(=O)([O-])OP(=O)([O-])[O-]
- a tRNA containing a 3' CCA end (MNXM22244; metacycM:tRNAs-with-CCA), C28H34N11O21P3*, charge -3, SMILES [*]OP(=O)([O-])OC[C@H]1O[C@@H](N2C=CC(N)=NC2=O)[C@H](O)[C@@H]1OP(=O)([O-])OC[C@H]1O[C@@H](N2C=CC(N)=NC2=O)[C@H](O)[C@@H]1OP(=O)([O-])OC[C@H]1O[C@@H](N2C=NC3=C(N)N=CN=C32)[C@H](O)[C@@H]1O

The same reaction in each source database:
- MetaCyc: a tRNA precursor + 2 CTP + ATP => a tRNA containing a 3' CCA end + 3 diphosphate

Names: CCA tRNA nucleotidyltransferase
EC numbers: 2.7.7.72 (CCA tRNA nucleotidyltransferase)
Source identifiers: MetaCyc TRNA-CYTIDYLYLTRANSFERASE-RXN
MetaNetX MNXR124069
